Caption: This diagram shows the temporal control of F-actin polymerization and emphasizes the role of Ca2+ and related factors. The circular pattern represents one complete cycle of an oscillation in growth rate. When growth is fast, SACs open allowing Ca2+ influx; the Rop/RIC3 signaling pathway may contribute to the Ca2+ increase. The Ca2+ rise activates different actin binding proteins (villin/gelsolin/profilin) both directly and indirectly through the stimulation of phospholipase C (PLC) and the degradation of PIP2 to IP3 and diacylglycerol (DAG). The formation of IP3 might also contribute to the Ca2+ rise by releasing ions from internal stores. Combined, these processes cause F-actin depolymerization and a concomitant increase in G-actin. Growth slows, SACs close, and Ca2+ influx reduces. Ca2+ is also sequestered by intracellular compartments such as the ER, mitochondria (MITO), or the vacuole (VAC), and/or extruded to the outside by plasma membrane pumps. The reduced [Ca2+] inactivates villin/gelsolin and profilin, allowing F-actin polymerization, with a decrease in G-actin. We suggest that metabolism, involving the oxidation of NADPH and an increase in ATP, enhances actin polymerization. An immediate effect would be to facilitate nucleotide exchange of ADP-G-actin. ATP will also activate the plasma membrane H+-ATPase and increase the alkaline band, which in turn will activate ADF, and promotes actin turnover in regions of alkaline pH. The Rop/RIC4 signaling path may also contribute to actin polymerization. Together these processes enhance actin polymerization and stimulate pollen tube growth, possibly by targeting vesicles to selected sites at the cell surface.
Paper: Pollen Tube Growth Oscillations and Intracellular Calcium Levels Are Reversibly Modulated by Actin Polymerization. Luis Cárdenas, et al. Plant Physiol. 2008 Apr;146(4):1611-1621. PMC2287337, F8
Pathway figure: This diagram shows the temporal control of F-actin polymerization and emphasizes the role of Ca2+ and related factors
